Organism: Campylobacter curvus (strain 525.92)

Sub-pathway: (S)-tetrahydrodipicolinate from L-aspartate
Step 3 of 4: 4-hydroxy-tetrahydrodipicolinate synthase, gene dapA (Ccur92_08980), UniProt A7GYB0, EC 4.3.3.7
  L-aspartate 4-semialdehyde + pyruvate = (2S,4S)-4-hydroxy-2,3,4,5-tetrahydrodipicolinate + H2O + H(+) [RHEA:34171]
  Location: Cytoplasm
  Evidence for the pathway: by sequence model
Step 4 of 4: 4-hydroxy-tetrahydrodipicolinate reductase, gene dapB (Ccur92_02100), UniProt A7GWC2, EC 1.17.1.8
  (S)-2,3,4,5-tetrahydrodipicolinate + NAD(+) + H2O = (2S,4S)-4-hydroxy-2,3,4,5-tetrahydrodipicolinate + NADH + H(+) [RHEA:35323]
  (S)-2,3,4,5-tetrahydrodipicolinate + NADP(+) + H2O = (2S,4S)-4-hydroxy-2,3,4,5-tetrahydrodipicolinate + NADPH + H(+) [RHEA:35331]
  Location: Cytoplasm
  Function: Catalyzes the conversion of 4-hydroxy-tetrahydrodipicolinate (HTPA) to tetrahydrodipicolinate.
  Evidence for the pathway: by sequence model

Sub-pathway: LL-2,6-diaminopimelate from (S)-tetrahydrodipicolinate (succinylase route)
Step 3 of 3: Succinyl-diaminopimelate desuccinylase, gene dapE (Ccur92_04750), UniProt A7GX37, EC 3.5.1.18
  N-succinyl-(2S,6S)-2,6-diaminopimelate + H2O = (2S,6S)-2,6-diaminopimelate + succinate [RHEA:22608]
  Cofactors: Zn(2+), Co(2+)
  Evidence for the pathway: by sequence model

Pathway: L-lysine biosynthesis via DAP pathway (amino-acid biosynthesis) in Campylobacter curvus (strain 525.92).
